Reaction: Geranylgeranyl diphosphate <-> Unknown (SABIO-RK)

Aspergillus clavatus: Acting on phosphates (EC 4.2.3), oblA (A1C8C3). Source: Exploring the Influence of Domain Architecture on the Catalytic Function of Diterpene Synthases (PMID 28362483).
  Geranylgeranyl diphosphate => Unknown; rate law Michaelis-Menten; recombinant; 30 °C; concentration(unknown compound) 1.6e-10 M, concentration(Geranylgeranyl diphosphate) 0 to 7e-08 M, Km(Geranylgeranyl diphosphate) 2.4e-08 ± 1e-08 M, kcat/Km(Geranylgeranyl diphosphate) 2.9e+05 M^-1 s^-1, kcat 0.0069 ± 0.001 s^-1
Aspergillus clavatus: Acting on phosphates (EC 4.2.3), oblA (A1C8C3), PaFS (A2PZA5). Source: Exploring the Influence of Domain Architecture on the Catalytic Function of Diterpene Synthases (PMID 28362483).
  Geranylgeranyl diphosphate => Unknown